HECW1: pathway-derived functional interactions
Reactome functional interaction network. Organism: Homo sapiens.

- HECW1 acts on [catalysis, shared input] RPS27A, UBA52, UBB, UBC.
- HECW1 is acted on by [catalysis] ADRM1, PSMA1, PSMA2, PSMA3, PSMA4, PSMA5, PSMA6, PSMA7, PSMB1, PSMB2, PSMB3, PSMB4, PSMB5, PSMB6, PSMB7, PSMC1, PSMC2, PSMC3, PSMC4, PSMC5, PSMC6, PSMD1, PSMD11, PSMD12, PSMD13, PSMD14, PSMD2, PSMD3, PSMD6, PSMD7, PSMD8, SEM1.
- HECW1 is functionally linked, without direction, to [same complex, shared input] DVL1.